OptFlux repository model iOD907: Glycine, serine and threonine metabolism and One carbon pool by folate
Organism: Kluyveromyces lactis NRRL Y-1140
1 reaction and 1 gene.

reaction | equation | compartment | EC | gene rule | PMID
01320: R04125 C3 (S-Aminomethyldihydrolipoylprotein+Tetrahydrofolate=>Dihydrolipoylprotein+5,10-Methylenetetrahydrofolate+NH3) | C01242 S-Aminomethyldihydrolipoylprotein + C00101 Tetrahydrofolate -> C00143 5,10-Methylenetetrahydrofolate + C00014 NH3 + C02972 Dihydrolipoylprotein | cytoplasmic | 2.1.2.10 | GCV1_KLULA_KLLA0B06754g | -